Usp5 (MGI:MGI:1347343)
GO-CAM causal activity model. Organism: Mus musculus.

Annotated activities:
- Usp5 has protein binding; input Rabl2; occurs in testis [PMID 23055941]